EC 2.3.2.28: L-allo-isoleucyltransferase

Class: Transferases (EC 2.-.-.-) > Acyltransferases (EC 2.3.-.-) > Aminoacyltransferases (EC 2.3.2.-)
Reaction catalysed:
- holo-[CmaD peptidyl-carrier protein] + L-alloisoleucyl-[CmaA peptidyl-carrier protein] = L-alloisoleucyl-[CmaD peptidyl-carrier protein] + holo-[CmaA peptidyl-carrier protein]
Rhea reactions: holo-[CmaD peptidyl-carrier protein] + L-alloisoleucyl-[CmaA peptidyl-carrier protein] = L-alloisoleucyl-[CmaD peptidyl-carrier protein] + holo-[CmaA peptidyl-carrier protein] (RHEA:45628)
Comments:
- The enzyme, characterized from the bacterium Pseudomonas syringae, is involved in the biosynthesis of the toxin coronatine.

Swiss-Prot proteins (1 in 1 organisms):
- Pseudomonas savastanoi pv. glycinea (Pseudomonas syringae pv. glycinea): cmaE (Q6TNA6)
